GRP (Homo sapiens): relations recorded in Comparative Toxicogenomics Database
This database curates links between chemicals and genes. Its gene-to-gene pairs are inferred by rule, often only because both genes are linked to the same chemical, so the cited papers may not show a direct effect.

GRP changes the state of AREG; EGFR; MAPK1; MAPK3; TGFA.
GRP controls production of inositol phosphate [PMID 18313772].
GRP has its expression controlled by NOG [PMID 27188386].
GRP is affected by 4,4'-sulfonyldiphenol [PMID 31601247]; Arsenic Trioxide [PMID 20458559]; CGP 52608 [PMID 28238834]; Goe 6976 [PMID 18313772]; Resveratrol [PMID 23557933]; Ro 31-8220 [PMID 18313772]; aflatoxin B1 [PMID 27153756]; arsenite(3-) [PMID 23974009]; benzo[a]pyrene [PMID 17879257, 27901495]; bis(2-ethylhexyl) phthalate [PMID 31163220]; bisphenol A [PMID 31601247]; butanal [PMID 26079696]; cadmium atom [PMID 35301059]; copper(II) sulfate [PMID 19549813]; dorsomorphin [PMID 27188386]; entinostat [PMID 26272509, 27188386]; ethyl methanesulfonate [PMID 23649840]; fulvestrant [PMID 31601247]; marimastat [PMID 15342401]; methylmercury chloride [PMID 28001369]; phorbol 13-acetate 12-myristate [PMID 18313772]; propanal [PMID 26079696]; rottlerin [PMID 18313772]; sodium arsenite [PMID 29301061]; staurosporine [PMID 18313772].
GRP is affected by trichostatin A [PMID 26272509]; triclosan [PMID 30510588]; valproic acid [PMID 17292431, 23179753, 24383497, 25979313, 26272509, 27188386 and 1 more]; vorinostat [PMID 26272509].
GRP is in a complex with RORA.